MNXR187168: reaction in the MetaNetX namespace

Reaction: ent-cassa-12,15-diene-2beta,3beta-diol-11-one + Flavin + H2O = Reduced flavin + O2 + ent-3beta-hydroxycassa-12,15-dien-2-one
Not balanced or not checked.
Compounds:
- ent-cassa-12,15-diene-2beta,3beta-diol-11-one (MNXM116118; metacycM:CPD-16676), C20H30O3, charge 0, SMILES C=CC1=CC(=O)[C@@H]2C(CC[C@@H]3C(C)(C)[C@H](O)[C@H](O)C[C@@]23C)[C@@H]1C
- Flavin (MNXM729101; seedM:cpd11630), C12H9N4O2*, charge 0, SMILES [*]N1C2=CC(C)=C(C)C=C2N=C2C(=O)NC(=O)N=C21
- H2O (WATER; mnx:WATER), H2O, charge 0, SMILES [H]O[H]
- Reduced flavin (MNXM728242; seedM:cpd21035), C12H11N4O2*, charge 0, SMILES [*]N1C2=CC(C)=C(C)C=C2NC2C(=O)NC(=O)N=C21
- O2 (MNXM735438; chebi:15379), O2, charge 0, SMILES O=O
- ent-3beta-hydroxycassa-12,15-dien-2-one (MNXM745664; chebi:138970), C20H30O2, charge 0, SMILES C=CC1=CC[C@@H]2[C@H](CC[C@@H]3C(C)(C)[C@H](O)C(=O)C[C@@]23C)[C@@H]1C

The same reaction in each source database:
- ModelSEED rxn46939: O2 + Reduced flavin + ent-3beta-hydroxycassa-12,15-dien-2-one = H2O + H+ + Flavin + (2alpha,3alpha,14alpha)-2,3-dihydroxy-14-methyl-13-vinylpodocarp-12-en-11-one
